Heme A biosynthetic process (Mouse)
GO-CAM causal activity model. Organism: Mus musculus.
Gene products: Alad, Alas1, Cox10, Cox15, Cpox, Fdps, Fech, Hmbs, Ppox, Urod, Uros

Activities in causal order:
1. 5-aminolevulinate synthase activity, enabled by Alas1 [PMID 24821812]
   hydron + succinyl-CoA(5-) + glycine zwitterion => carbon dioxide + coenzyme A(4-) + 5-ammoniolevulinate
   occurs in: mitochondrial matrix [PMID 33307066, PMID 34900592]
   part of: heme A biosynthetic process [PMID 33307066]
   small-molecule inhibitor (-): ferroheme b(2-)

2. transporter activity
   ends in: cytosol
   output: 5-ammoniolevulinate
   part of: heme A biosynthetic process
   primary input: 5-ammoniolevulinate
   starts from: mitochondrial matrix

3. porphobilinogen synthase activity, enabled by Alad [PMID 14050799, PMID 5393940]
   5-ammoniolevulinate => water + hydron + porphobilinogen(1-)
   occurs in: cytosol [PMID 4981581]
   part of: heme A biosynthetic process [PMID 14050799, PMID 5393940]

4. hydroxymethylbilane synthase activity, enabled by Hmbs [PMID 6930671]
   water + porphobilinogen(1-) => ammonium + preuroporphyrinogen(8-)
   occurs in: cytosol [PMID 8563760]
   part of: heme A biosynthetic process [PMID 8563760]

5. uroporphyrinogen-III synthase activity, enabled by Uros [PMID 16314073, PMID 16532394]
   preuroporphyrinogen(8-) => water + uroporphyrinogen III(8-)
   occurs in: cytosol [PMID 24145442]
   part of: heme A biosynthetic process [PMID 16532394]
   provides input for step 6 (Urod uroporphyrinogen decarboxylase activity)

6. uroporphyrinogen decarboxylase activity, enabled by Urod [PMID 12297827]
   uroporphyrinogen III(8-) => carbon dioxide + coproporphyrinogen III(4-)
   occurs in: cytosol [PMID 12297827]
   part of: heme A biosynthetic process [PMID 17360334]

7. transporter activity
   ends in: mitochondrial matrix
   output: protoporphyrin(2-)
   part of: heme A biosynthetic process
   primary input: protoporphyrin(2-)
   starts from: mitochondrial intermembrane space

8. transporter activity
   ends in: mitochondrial intermembrane space
   output: coproporphyrinogen III(4-)
   part of: heme A biosynthetic process
   primary input: coproporphyrinogen III(4-)
   starts from: cytosol

9. coproporphyrinogen oxidase activity, enabled by Cpox [PMID 7607249, PMID 8407975]
   dioxygen + coproporphyrinogen III(4-) => hydrogen peroxide + carbon dioxide + protoporphyrinogen(2-)
   occurs in: mitochondrial intermembrane space [PMID 8407975]
   part of: heme A biosynthetic process [PMID 8407975]

10. protoporphyrinogen oxidase activity, oxygen as acceptor, enabled by Ppox [PMID 3346226, PMID 7607249, PMID 8554330]
   dioxygen + protoporphyrinogen(2-) => hydrogen peroxide + protoporphyrin(2-)
   occurs in: mitochondrial intermembrane space [PMID 2451512, PMID 2522396, PMID 3996415]
   part of: heme A biosynthetic process [PMID 3346226]

11. protoporphyrin ferrochelatase activity, enabled by Fech [PMID 15677551, PMID 2246229, PMID 7607249]
   iron(2+) + protoporphyrin(2-) => hydron + ferroheme b(2-)
   occurs in: mitochondrial matrix [PMID 30366982]
   part of: heme A biosynthetic process [PMID 15677551]
   small-molecule inhibitor (-): lead(0)
   provides input for step 13 (Cox10 protoheme IX farnesyltransferase activity)

12. (2E,6E)-farnesyl diphosphate synthase activity, enabled by Fdps [PMID 23180723, PMID 3189812]
   occurs in: mitochondrion [PMID 17198737]
   output: 2-trans,6-trans-farnesyl diphosphate(3-)
   part of: organophosphate biosynthetic process (primary output 2-trans,6-trans-farnesyl diphosphate(3-)) [PMID 23180723, PMID 3189812]

13. protoheme IX farnesyltransferase activity, enabled by Cox10 [PMID 16782876, PMID 8078902]
   water + ferroheme b(2-) + 2-trans,6-trans-farnesyl diphosphate(3-) => diphosphate(3-) + ferroheme o(2-)
   occurs in: mitochondrial matrix [PMID 16103131]
   part of: heme A biosynthetic process [PMID 12928484]
   provides input for step 14 (Cox15 oxidoreductase activity, acting on the CH-CH group of donors)

14. oxidoreductase activity, acting on the CH-CH group of donors, enabled by Cox15 [PMID 12474143]
   ferroheme o(2-) => ferroheme a(2-)
   occurs in: mitochondrial matrix [PMID 12474143]
   part of: heme A biosynthetic process [PMID 12474143]